# vapB42 regulon

Organism: Mycobacterium tuberculosis H37Rv
Source: CoryneRegNet 7

Activated targets (1):
Operon starting at Rv2759c
  - vapB42 (Rv2760c), antitoxin VapB42: experimental (Minch et al. 2015), PMID 25581030

Regulator gene: Rv2760c, antitoxin VapB42
